A mathematical model

Compartments: compartment (size 1)

Species
- Rec: initial 1989
- SOCS1: initial 0.8286
- IFN: initial 50000
- aRecIFN: initial 0
- USP18: initial 1746
- STAT1c: initial 486300
- STAT2c: initial 30390
- pSTAT1pSTAT2c: initial 0
- pSTAT1pSTAT2n: initial 0
- STAT1n: initial 48630
- STAT2n: initial 3039
- ISGF3c: initial 0
- ISGF3n: initial 0
- IRF9n: initial 140
- pSTAT1dimc: initial 0
- pSTAT1dimn: initial 0
- OccGAS_ISREbs: initial 0
- OccGASbs: initial 0
- IRF9c: initial 1400
- SOCS3: initial 1.081
- STAT1mRNA: initial 1.012
- STAT2mRNA: initial 0.8458
- IRF9mRNA: initial 0.8606
- IRF2mRNA: initial 0.9258
- IRF2: initial 1.781
- USP18mRNA: initial 0.7077
- SOCS1mRNA: initial 0.8286
- SOCS3mRNA: initial 1.081
- STAT1_LC_1: initial 460600
- STAT1_LC_2: initial 460600
- STAT1_LC_3: initial 460600
- STAT2_LC_1: initial 2520
- STAT2_LC_2: initial 2520
- STAT2_LC_3: initial 2520
- STAT2_LC_4: initial 2520
- STAT2_LC_5: initial 2520
- IRF9_LC_1: initial 249.7
- IRF9_LC_2: initial 249.7
- USP18_LC_1: initial 1745
- USP18_LC_2: initial 1745
- SOCS1_LC_1: initial 0.8286

Reactions
1. Receptor production: (nothing) => Rec
   rate = compartment * Receptor_production_0(prodRec)
   with prodRec = 16.98
2. Receptor degradation basal: Rec => (nothing)
   rate = compartment * Receptor_degradation_basal_0(degRec, Rec)
   with degRec = 2.06e-05
3. Receptor degradation by SOCS1: Rec => (nothing)
   modifier: SOCS1 (raises the rate)
   rate = compartment * Receptor_degradation_by_SOCS1_0(degRecBySOCS, Rec, SOCS1)
   with degRecBySOCS = 0.01028
4. Active receptor complex formation: IFN + Rec => aRecIFN
   modifiers: SOCS1 (lowers the rate), USP18 (lowers the rate), SOCS3 (lowers the rate)
   rate = compartment * Active_receptor_complex_formation_0(BindIFN, IFN, Rec, kinhBySOCS, SOCS1, kinhByUSP18, USP18, SOCS3)
   with BindIFN = 0.0593, kinhBySOCS = 889.4, kinhByUSP18 = 0.0001364
5. Active receptor complex degradation basal: aRecIFN => (nothing)
   rate = compartment * Active_receptor_complex_degradation_basal_0(aRecIFN, degaRecIFN)
   with degaRecIFN = 19840
6. Active receptor complex degradation by SOCS1: aRecIFN => (nothing)
   modifier: SOCS1 (raises the rate)
   rate = compartment * Active_receptor_complex_degradation_by_SOCS1_0(aRecIFN, degaRecIFNBySOCS, SOCS1)
   with degaRecIFNBySOCS = 0.8837
7. Active receptor complex degradation by USP18: aRecIFN => (nothing)
   modifier: USP18 (raises the rate)
   rate = compartment * Active_receptor_complex_degradation_by_USP18_0(aRecIFN, degByUSP18, USP18)
   with degByUSP18 = 0.01644
8. Active receptor complex degradation by USP18 and SOCS1 (synergy): aRecIFN => (nothing)
   modifiers: SOCS1 (raises the rate), USP18 (raises the rate)
   rate = compartment * Active_receptor_complex_degradation_by_USP18_and_SOCS1__synergy_0(aRecIFN, degBySOCSandUSP18, SOCS1, USP18)
   with degBySOCSandUSP18 = 27.82
9. USP18 degradation: USP18 => (nothing)
   rate = compartment * USP18_degradation_0(degUSP18, USP18)
   with degUSP18 = 0.6719
10. Heterodimer complex formation: STAT1c + STAT2c => pSTAT1pSTAT2c
   modifier: aRecIFN (raises the rate)
   rate = compartment * Heterodimer_complex_formation_0(ComplFormSTAT1STAT2c, aRecIFN, STAT1c, STAT2c)
   with ComplFormSTAT1STAT2c = 0.001112
11. Heterodimer translocation to nucleus: pSTAT1pSTAT2c => pSTAT1pSTAT2n
   rate = compartment * Heterodimer_translocation_to_nucleus_0(TrLocSTAT1STAT2c, pSTAT1pSTAT2c)
   with TrLocSTAT1STAT2c = 0.1855
12. Heterodimer decay: pSTAT1pSTAT2n => STAT1n + STAT2n
   rate = compartment * Heterodimer_decay_0(decaySTAT1STAT2n, pSTAT1pSTAT2n)
   with decaySTAT1STAT2n = 1.187
13. ISGF3 complex formation: pSTAT1pSTAT2c + IRF9c => ISGF3c
   rate = compartment * ISGF3_complex_formation_0(BindIRF9, pSTAT1pSTAT2c, IRF9c)
   with BindIRF9 = 0.008975
14. ISGF3 translocation to nucleus: ISGF3c => ISGF3n
   rate = compartment * ISGF3_translocation_to_nucleus_0(TrLocISGF3c, ISGF3c)
   with TrLocISGF3c = 0.8636
15. ISGF3 decay: ISGF3n => STAT1n + STAT2n + IRF9n
   rate = compartment * ISGF3_decay_0(decayISGF3n, ISGF3n)
   with decayISGF3n = 3.407
16. Homodimer complex formation: 2 STAT1c => pSTAT1dimc
   modifier: aRecIFN (raises the rate)
   rate = compartment * Homodimer_complex_formation_0(ComplFormSTAT1dimc, aRecIFN, STAT1c)
   with ComplFormSTAT1dimc = 7.12e-06
17. Homodimer translocation to nucleus: pSTAT1dimc => pSTAT1dimn
   rate = compartment * Homodimer_translocation_to_nucleus_0(TrLocSTAT1dimc, pSTAT1dimc)
   with TrLocSTAT1dimc = 4.296
18. Homodimer decay: pSTAT1dimn => 2 STAT1n
   rate = compartment * Homodimer_decay_0(decaySTAT1dimn, pSTAT1dimn)
   with decaySTAT1dimn = 10.53
19. OccGAS_ISREbs formation by ISGF3: (nothing) => OccGAS_ISREbs
   modifier: ISGF3n (raises the rate)
   rate = compartment * OccGAS_ISREbs_formation_by_ISGF3_0(genOccGAS_ISREbsByISGF3n, ISGF3n)
   with genOccGAS_ISREbsByISGF3n = 0.0003583
20. OccGAS_ISREbs formation by heterodimer: (nothing) => OccGAS_ISREbs
   modifier: pSTAT1pSTAT2n (raises the rate)
   rate = compartment * OccGAS_ISREbs_formation_by_heterodimer_0(genOccGAS_ISREbsBySTAT1STAT2n, pSTAT1pSTAT2n)
   with genOccGAS_ISREbsBySTAT1STAT2n = 0.0002972
21. OccGAS_ISREbs decay: OccGAS_ISREbs => (nothing)
   rate = compartment * OccGAS_ISREbs_decay_0(hlOccGAS_ISREbs, OccGAS_ISREbs)
   with hlOccGAS_ISREbs = 0.5519
22. Occupy GAS binding site: (nothing) => OccGASbs
   modifier: pSTAT1dimn (raises the rate)
   rate = compartment * Occupy_GAS_binding_site_0(genOccGASbsBySTAT1dimn, pSTAT1dimn)
   with genOccGASbsBySTAT1dimn = 1395
23. OccGASbs: OccGASbs => (nothing)
   rate = compartment * OccGASbs_1(hlOccGASbs, OccGASbs)
   with hlOccGASbs = 1395
24. STAT1 degradation: STAT1c => (nothing)
   rate = compartment * STAT1_degradation_0(degSTAT1, STAT1c)
   with degSTAT1 = 0.4996
25. STAT1 translocation to cytoplasm: STAT1n => STAT1c
   rate = compartment * STAT1_translocation_to_cytoplasm_0(TrLocSTAT1n, STAT1n)
   with TrLocSTAT1n = 0.9702
26. STAT1 translocation to nucleus: STAT1c => STAT1n
   rate = compartment * STAT1_translocation_to_nucleus_0(TrLocSTAT1c, STAT1c)
   with TrLocSTAT1c = 0.09702
27. STAT2 degradation: STAT2c => (nothing)
   rate = compartment * STAT2_degradation_0(degSTAT2, STAT2c)
   with degSTAT2 = 0.1468
28. STAT2 translocation to cytoplasm: STAT2n => STAT2c
   rate = compartment * STAT2_translocation_to_cytoplasm_0(TrLocSTAT2n, STAT2n)
   with TrLocSTAT2n = 1.81
29. STAT2 translocation to nucleus: STAT2c => STAT2n
   rate = compartment * STAT2_translocation_to_nucleus_0(TrLocSTAT2c, STAT2c)
   with TrLocSTAT2c = 0.181
30. IRF9 translocation to cytoplasm: IRF9n => IRF9c
   rate = compartment * IRF9_translocation_to_cytoplasm_0(TrLocIRF9n, IRF9n)
   with TrLocIRF9n = 2981
31. IRF9 translocation to nucleus: IRF9c => IRF9n
   rate = compartment * IRF9_translocation_to_nucleus_0(TrLocIRF9c, IRF9c)
   with TrLocIRF9c = 298.1
32. IRF9 degradation: IRF9c => (nothing)
   rate = compartment * IRF9_degradation_0(degIRF9, IRF9c)
   with degIRF9 = 0.2028
33. SOCS1 degradation: SOCS1 => (nothing)
   rate = compartment * SOCS1_degradation_0(degSOCS1, SOCS1)
   with degSOCS1 = 0.9029
34. SOCS3 synthesis: (nothing) => SOCS3
   modifier: SOCS3mRNA (raises the rate)
   rate = compartment * SOCS3_synthesis_0(synthSOCS3, SOCS3mRNA)
   with synthSOCS3 = 1958
35. SOCS3 degradation: SOCS3 => (nothing)
   rate = compartment * SOCS3_degradation_0(degSOCS3, SOCS3)
   with degSOCS3 = 1958
36. STAT1 mRNA basal production: (nothing) => STAT1mRNA
   rate = compartment * STAT1mRNA_basal_production(synthSTAT1mRNAbsasal)
   with synthSTAT1mRNAbsasal = 0.2395
37. STAT1mRNA production by ISRE: (nothing) => STAT1mRNA
   modifier: OccGAS_ISREbs (raises the rate)
   rate = compartment * STAT1mRNA_production_by_ISRE_0(synthSTAT1mRNA, OccGAS_ISREbs, kmSTAT1)
   with synthSTAT1mRNA = 4.375, kmSTAT1 = 0.9761
38. STAT1mRNA decay: STAT1mRNA => (nothing)
   rate = compartment * STAT1mRNA_decay_0(hlSTAT1mRNA, STAT1mRNA)
   with hlSTAT1mRNA = 0.2367
39. STAT2mRNA basal production: (nothing) => STAT2mRNA
   rate = compartment * STAT2mRNA_basal_production_0(synthSTAT2mRNAbasal)
   with synthSTAT2mRNAbasal = 0.2069
40. STAT2mRNA production by ISRE: (nothing) => STAT2mRNA
   modifier: OccGAS_ISREbs (raises the rate)
   rate = compartment * STAT2mRNA_production_by_ISRE_0(synthSTAT2mRNA, OccGAS_ISREbs)
   with synthSTAT2mRNA = 1.561
41. STAT2mRNA decay: STAT2mRNA => (nothing)
   rate = compartment * STAT2mRNA_decay_0(hlSTAT2mRNA, STAT2mRNA)
   with hlSTAT2mRNA = 0.2446
42. IRF9mRNA basal production: (nothing) => IRF9mRNA
   rate = compartment * IRF9mRNA_basal_production_0(synthIRF9mRNAbasal)
   with synthIRF9mRNAbasal = 0.3605
43. IRF9mRNA production by ISRE: (nothing) => IRF9mRNA
   modifier: OccGAS_ISREbs (raises the rate)
   rate = compartment * IRF9mRNA_production_by_ISRE_0(synthIRF9mRNA, OccGAS_ISREbs, kmIRF9)
   with synthIRF9mRNA = 18.62, kmIRF9 = 0.121
44. IRF9mRNA decay: IRF9mRNA => (nothing)
   rate = compartment * IRF9mRNA_decay_0(hlIRF9mRNA, IRF9mRNA)
   with hlIRF9mRNA = 0.4189
45. IRF2mRNA basal production: (nothing) => IRF2mRNA
   rate = compartment * IRF2mRNA_basal_production_0(synthIRF2mRNAbasal)
   with synthIRF2mRNAbasal = 0.9833
46. IRF2mRNA production by ISRE: (nothing) => IRF2mRNA
   modifier: OccGAS_ISREbs (raises the rate)
   rate = compartment * IRF2mRNA_production_by_ISRE_0(synthIRF2mRNA, OccGAS_ISREbs)
   with synthIRF2mRNA = 0.6775
47. IRF2 translation and mRNA decay: IRF2mRNA => IRF2
   rate = compartment * IRF2_translation_and_decay_of_mRNA(delayIRF2, IRF2mRNA)
   with delayIRF2 = 1.062
48. USP18mRNA basal production: (nothing) => USP18mRNA
   rate = compartment * USP18mRNA_basal_production_0(synthUSP18mRNAbasal)
   with synthUSP18mRNAbasal = 0.06442
49. USP18mRNA production by ISRE: (nothing) => USP18mRNA
   modifier: OccGAS_ISREbs (raises the rate)
   rate = compartment * USP18mRNA_production_by_ISRE_0(synthUSP18mRNA, OccGAS_ISREbs)
   with synthUSP18mRNA = 2.784
50. USP18mRNA decay: USP18mRNA => (nothing)
   rate = compartment * USP18mRNA_decay_0(hlUSP18mRNA, USP18mRNA)
   with hlUSP18mRNA = 0.09103
51. SOCS1mRNA basal production: (nothing) => SOCS1mRNA
   rate = compartment * SOCS1mRNA_basal_production_0(synthSOCS1mRNAbasal)
   with synthSOCS1mRNAbasal = 1.301
52. SOCS1mRNA production by ISRE: (nothing) => SOCS1mRNA
   modifier: OccGAS_ISREbs (raises the rate)
   rate = compartment * SOCS1mRNA_production_by_ISRE_0(synthSOCS1mRNA, OccGAS_ISREbs)
   with synthSOCS1mRNA = 8.848
53. SOCS1mRNA decay: SOCS1mRNA => (nothing)
   modifier: IRF2 (raises the rate)
   rate = compartment * SOCS1mRNA_decay_0(hlSOCS1mRNA, SOCS1mRNA, IRF2)
   with hlSOCS1mRNA = 0.5644
54. SOCS3mRNA basal production: (nothing) => SOCS3mRNA
   rate = compartment * SOCS3mRNA_basal_production_0(synthSOCS3mRNAbasal)
   with synthSOCS3mRNAbasal = 1.257
55. SOCS3mRNA production by ISRE: (nothing) => SOCS3mRNA
   modifier: OccGASbs (raises the rate)
   rate = compartment * SOCS3mRNA_production_by_ISRE_0(synthSOCS3mRNA, OccGASbs)
   with synthSOCS3mRNA = 0.01205
56. SOCS3mRNA decay: SOCS3mRNA => (nothing)
   rate = compartment * SOCS3mRNA_decay_0(hlSOCS3mRNA, SOCS3mRNA)
   with hlSOCS3mRNA = 1.163
57. IRF2 degradation: IRF2 => (nothing)
   rate = compartment * IRF2_degradation_0(IRF2, degIRF2)
   with degIRF2 = 0.552
58. Linear chain for time delay in STAT1 translation: (nothing) => STAT1_LC_1
   modifier: STAT1mRNA (raises the rate)
   rate = compartment * Linear_chain_for_time_delay_in_STAT1_translation_0(synthSTAT1, STAT1mRNA, kmsynthSTAT1)
   with synthSTAT1 = 1.533e+06, kmsynthSTAT1 = 5.373
59. STAT1 chain step 1: STAT1_LC_1 => STAT1_LC_2
   rate = compartment * STAT1_chain_step_1_0(delaySTAT1, STAT1_LC_1)
   with delaySTAT1 = 0.5275
60. STAT1 chain step 2: STAT1_LC_2 => STAT1_LC_3
   rate = compartment * STAT1_chain_step_2_0(delaySTAT1, STAT1_LC_2)
   with delaySTAT1 = 0.5275
61. STAT1 chain step3: STAT1_LC_3 => STAT1c
   rate = compartment * STAT1_chain_step_3(delaySTAT1, STAT1_LC_3)
   with delaySTAT1 = 0.5275
62. Linear chain for time delay in STAT2 translation: (nothing) => STAT2_LC_1
   modifier: STAT2mRNA (raises the rate)
   rate = compartment * Linear_chain_for_time_delay_in_STAT2_translation_0(synthSTAT2, STAT2mRNA)
   with synthSTAT2 = 5274
63. STAT2 chain step 1: STAT2_LC_1 => STAT2_LC_2
   rate = compartment * STAT2_chain_step_1_0(delaySTAT2, STAT2_LC_1)
   with delaySTAT2 = 1.77
64. STAT2 chain step 2: STAT2_LC_2 => STAT2_LC_3
   rate = compartment * STAT2_chain_step_2_0(delaySTAT2, STAT2_LC_2)
   with delaySTAT2 = 1.77
65. STAT2 chain step 3: STAT2_LC_3 => STAT2_LC_4
   rate = compartment * STAT2_chain_step_3_0(delaySTAT2, STAT2_LC_3)
   with delaySTAT2 = 1.77
66. STAT2 chain step 4: STAT2_LC_4 => STAT2_LC_5
   rate = compartment * STAT2_chain_step_4_0(delaySTAT2, STAT2_LC_4)
   with delaySTAT2 = 1.77
67. STAT2 chain step 5: STAT2_LC_5 => STAT2c
   rate = compartment * STAT2_chain_step_5_0(delaySTAT2, STAT2_LC_5)
   with delaySTAT2 = 1.77
68. Linear chain for time delay in IRF9 translation: (nothing) => IRF9_LC_1
   modifier: IRF9mRNA (raises the rate)
   rate = compartment * Linear_chain_for_time_delay_in_IRF9_translation_0(synthIRF9, IRF9mRNA)
   with synthIRF9 = 329.9
69. IRF9 chain step 1: IRF9_LC_1 => IRF9_LC_2
   rate = compartment * IRF9_chain_step_1_0(delayIRF9, IRF9_LC_1)
   with delayIRF9 = 1.137
70. IRF9 chain step 2: IRF9_LC_2 => IRF9c
   rate = compartment * IRF9_chain_step2(delayIRF9, IRF9_LC_2)
   with delayIRF9 = 1.137
71. Linear chain for time delay in USP18 translation: (nothing) => USP18_LC_1
   modifier: USP18mRNA (raises the rate)
   rate = compartment * Linear_chain_for_time_delay_in_USP18_translation_0(synthUSP18, USP18mRNA)
   with synthUSP18 = 1658
72. USP18 chain step 1: USP18_LC_1 => USP18_LC_2
   rate = compartment * USP18_chain_step_1_0(delayUSP18, USP18_LC_1)
   with delayUSP18 = 0.6722
73. USP18 chain step 2: USP18_LC_2 => USP18
   rate = compartment * USP18_chain_step_2_0(delayUSP18, USP18_LC_2)
   with delayUSP18 = 0.6722
74. Linear chain for time delay in SOCS1 translation: (nothing) => SOCS1_LC_1
   modifier: SOCS1mRNA (raises the rate)
   rate = compartment * Linear_chain_for_time_delay_in_SOCS1_translation_0(synthSOCS1, SOCS1mRNA)
   with synthSOCS1 = 0.9029
75. SOCS1 chain step 1: SOCS1_LC_1 => SOCS1
   rate = compartment * SOCS1_chain_step_1_0(delaySOCS1, SOCS1_LC_1)
   with delaySOCS1 = 0.9029

Functions
- Homodimer_decay_0(decaySTAT1dimn, pSTAT1dimn) = decaySTAT1dimn * pSTAT1dimn
- OccGAS_ISREbs_decay_0(hlOccGAS_ISREbs, OccGAS_ISREbs) = hlOccGAS_ISREbs * OccGAS_ISREbs
- OccGAS_ISREbs_formation_by_heterodimer_0(genOccGAS_ISREbsBySTAT1STAT2n, pSTAT1pSTAT2n) = genOccGAS_ISREbsBySTAT1STAT2n * pSTAT1pSTAT2n
- OccGAS_ISREbs_formation_by_ISGF3_0(genOccGAS_ISREbsByISGF3n, ISGF3n) = genOccGAS_ISREbsByISGF3n * ISGF3n
- Occupy_GAS_binding_site_0(genOccGASbsBySTAT1dimn, pSTAT1dimn) = genOccGASbsBySTAT1dimn * pSTAT1dimn
- SOCS1_chain_step_1_0(delaySOCS1, SOCS1_LC_1) = delaySOCS1 * SOCS1_LC_1
- Homodimer_translocation_to_nucleus_0(TrLocSTAT1dimc, pSTAT1dimc) = TrLocSTAT1dimc * pSTAT1dimc
- IRF2mRNA_basal_production_0(synthIRF2mRNAbasal) = synthIRF2mRNAbasal
- IRF9_chain_step2(delayIRF9, IRF9_LC_2) = delayIRF9 * IRF9_LC_2
- Linear_chain_for_time_delay_in_USP18_translation_0(synthUSP18, USP18mRNA) = synthUSP18 * USP18mRNA
- USP18_chain_step_1_0(delayUSP18, USP18_LC_1) = delayUSP18 * USP18_LC_1
- USP18_chain_step_2_0(delayUSP18, USP18_LC_2) = delayUSP18 * USP18_LC_2
- Linear_chain_for_time_delay_in_SOCS1_translation_0(synthSOCS1, SOCS1mRNA) = synthSOCS1 * SOCS1mRNA
- STAT1_translocation_to_nucleus_0(TrLocSTAT1c, STAT1c) = TrLocSTAT1c * STAT1c
- Receptor_degradation_by_SOCS1_0(degRecBySOCS, Rec, SOCS1) = degRecBySOCS * Rec * SOCS1
- Active_receptor_complex_formation_0(BindIFN, IFN, Rec, kinhBySOCS, SOCS1, kinhByUSP18, USP18, SOCS3) = BindIFN * IFN * Rec / (1 + kinhBySOCS * SOCS1) / (1 + kinhByUSP18 * USP18) / SOCS3
- Active_receptor_complex_degradation_basal_0(aRecIFN, degaRecIFN) = aRecIFN * degaRecIFN
- Active_receptor_complex_degradation_by_USP18_and_SOCS1__synergy_0(aRecIFN, degBySOCSandUSP18, SOCS1, USP18) = aRecIFN * degBySOCSandUSP18 * SOCS1 * USP18
- USP18_degradation_0(degUSP18, USP18) = degUSP18 * USP18
- Heterodimer_complex_formation_0(ComplFormSTAT1STAT2c, aRecIFN, STAT1c, STAT2c) = ComplFormSTAT1STAT2c * aRecIFN * STAT1c * STAT2c
- Heterodimer_translocation_to_nucleus_0(TrLocSTAT1STAT2c, pSTAT1pSTAT2c) = TrLocSTAT1STAT2c * pSTAT1pSTAT2c
- Heterodimer_decay_0(decaySTAT1STAT2n, pSTAT1pSTAT2n) = decaySTAT1STAT2n * pSTAT1pSTAT2n
- ISGF3_complex_formation_0(BindIRF9, pSTAT1pSTAT2c, IRF9c) = BindIRF9 * pSTAT1pSTAT2c * IRF9c
- ISGF3_translocation_to_nucleus_0(TrLocISGF3c, ISGF3c) = TrLocISGF3c * ISGF3c
- Active_receptor_complex_degradation_by_SOCS1_0(aRecIFN, degaRecIFNBySOCS, SOCS1) = aRecIFN * degaRecIFNBySOCS * SOCS1
- Active_receptor_complex_degradation_by_USP18_0(aRecIFN, degByUSP18, USP18) = aRecIFN * degByUSP18 * USP18
- Homodimer_complex_formation_0(ComplFormSTAT1dimc, aRecIFN, STAT1c) = ComplFormSTAT1dimc * aRecIFN * STAT1c * STAT1c
- IRF9_degradation_0(degIRF9, IRF9c) = degIRF9 * IRF9c
- Receptor_production_0(prodRec) = prodRec
- STAT1_degradation_0(degSTAT1, STAT1c) = degSTAT1 * STAT1c
- STAT1_translocation_to_cytoplasm_0(TrLocSTAT1n, STAT1n) = TrLocSTAT1n * STAT1n
- STAT2_degradation_0(degSTAT2, STAT2c) = degSTAT2 * STAT2c
- STAT2_translocation_to_cytoplasm_0(TrLocSTAT2n, STAT2n) = TrLocSTAT2n * STAT2n
- STAT2_translocation_to_nucleus_0(TrLocSTAT2c, STAT2c) = TrLocSTAT2c * STAT2c
- OccGASbs_1(hlOccGASbs, OccGASbs) = hlOccGASbs * OccGASbs
- Receptor_degradation_basal_0(degRec, Rec) = degRec * Rec
- IRF9_translocation_to_cytoplasm_0(TrLocIRF9n, IRF9n) = TrLocIRF9n * IRF9n
- IRF9_translocation_to_nucleus_0(TrLocIRF9c, IRF9c) = TrLocIRF9c * IRF9c
- SOCS3_synthesis_0(synthSOCS3, SOCS3mRNA) = synthSOCS3 * SOCS3mRNA
- SOCS3_degradation_0(degSOCS3, SOCS3) = degSOCS3 * SOCS3
- STAT1mRNA_basal_production(synthSTAT1mRNAbsasal) = synthSTAT1mRNAbsasal
- STAT1mRNA_production_by_ISRE_0(synthSTAT1mRNA, OccGAS_ISREbs, kmSTAT1) = synthSTAT1mRNA * OccGAS_ISREbs / (kmSTAT1 + OccGAS_ISREbs)
- STAT1mRNA_decay_0(hlSTAT1mRNA, STAT1mRNA) = hlSTAT1mRNA * STAT1mRNA
- STAT2mRNA_basal_production_0(synthSTAT2mRNAbasal) = synthSTAT2mRNAbasal
- STAT2mRNA_production_by_ISRE_0(synthSTAT2mRNA, OccGAS_ISREbs) = synthSTAT2mRNA * OccGAS_ISREbs
- STAT2mRNA_decay_0(hlSTAT2mRNA, STAT2mRNA) = hlSTAT2mRNA * STAT2mRNA
- IRF9mRNA_basal_production_0(synthIRF9mRNAbasal) = synthIRF9mRNAbasal
- IRF9mRNA_production_by_ISRE_0(synthIRF9mRNA, OccGAS_ISREbs, kmIRF9) = synthIRF9mRNA * OccGAS_ISREbs / (kmIRF9 + OccGAS_ISREbs)
- IRF9mRNA_decay_0(hlIRF9mRNA, IRF9mRNA) = hlIRF9mRNA * IRF9mRNA
- IRF2mRNA_production_by_ISRE_0(synthIRF2mRNA, OccGAS_ISREbs) = synthIRF2mRNA * OccGAS_ISREbs
- IRF2_translation_and_decay_of_mRNA(delayIRF2, IRF2mRNA) = delayIRF2 * IRF2mRNA
- USP18mRNA_basal_production_0(synthUSP18mRNAbasal) = synthUSP18mRNAbasal
- USP18mRNA_production_by_ISRE_0(synthUSP18mRNA, OccGAS_ISREbs) = synthUSP18mRNA * OccGAS_ISREbs
- USP18mRNA_decay_0(hlUSP18mRNA, USP18mRNA) = hlUSP18mRNA * USP18mRNA
- SOCS1mRNA_basal_production_0(synthSOCS1mRNAbasal) = synthSOCS1mRNAbasal
- SOCS1mRNA_production_by_ISRE_0(synthSOCS1mRNA, OccGAS_ISREbs) = synthSOCS1mRNA * OccGAS_ISREbs
- SOCS1mRNA_decay_0(hlSOCS1mRNA, SOCS1mRNA, IRF2) = hlSOCS1mRNA * SOCS1mRNA * (1 + IRF2)
- SOCS3mRNA_basal_production_0(synthSOCS3mRNAbasal) = synthSOCS3mRNAbasal
- SOCS3mRNA_production_by_ISRE_0(synthSOCS3mRNA, OccGASbs) = synthSOCS3mRNA * OccGASbs
- SOCS3mRNA_decay_0(hlSOCS3mRNA, SOCS3mRNA) = hlSOCS3mRNA * SOCS3mRNA
- IRF2_degradation_0(IRF2, degIRF2) = degIRF2 * IRF2
- Linear_chain_for_time_delay_in_STAT1_translation_0(synthSTAT1, STAT1mRNA, kmsynthSTAT1) = synthSTAT1 * STAT1mRNA / (kmsynthSTAT1 + STAT1mRNA)
- STAT1_chain_step_1_0(delaySTAT1, STAT1_LC_1) = delaySTAT1 * STAT1_LC_1
- STAT1_chain_step_2_0(delaySTAT1, STAT1_LC_2) = delaySTAT1 * STAT1_LC_2
- STAT1_chain_step_3(delaySTAT1, STAT1_LC_3) = delaySTAT1 * STAT1_LC_3
- Linear_chain_for_time_delay_in_STAT2_translation_0(synthSTAT2, STAT2mRNA) = synthSTAT2 * STAT2mRNA
- STAT2_chain_step_1_0(delaySTAT2, STAT2_LC_1) = delaySTAT2 * STAT2_LC_1
- STAT2_chain_step_2_0(delaySTAT2, STAT2_LC_2) = delaySTAT2 * STAT2_LC_2
- STAT2_chain_step_3_0(delaySTAT2, STAT2_LC_3) = delaySTAT2 * STAT2_LC_3
- STAT2_chain_step_4_0(delaySTAT2, STAT2_LC_4) = delaySTAT2 * STAT2_LC_4
- STAT2_chain_step_5_0(delaySTAT2, STAT5_LC_5) = delaySTAT2 * STAT5_LC_5
- Linear_chain_for_time_delay_in_IRF9_translation_0(synthIRF9, IRF9mRNA) = synthIRF9 * IRF9mRNA
- IRF9_chain_step_1_0(delayIRF9, IRF9_LC_1) = delayIRF9 * IRF9_LC_1
- ISGF3_decay_0(decayISGF3n, ISGF3n) = decayISGF3n * ISGF3n
- SOCS1_degradation_0(degSOCS1, SOCS1) = degSOCS1 * SOCS1

This is Kok2020 - IFNalpha-induced signaling in Huh7.5 cells (BioModels BIOMD0000000959, file SBML_IFNa_Huh75 (1).xml).



  The proposed ODE model describes dynamics of IFNalpha-induced signaling in Huh7.5 cells for a time scale up to 32 hours after stimulation with IFNalpha. The model consists of an IFN receptor model, formation/degradation and cytoplasmic/nuclear shuttling of STAT1-homodimers, STAT1-STAT2-heterodimers and STAT1-STAT2-IRF9 (ISGF3) complexes. On top, formation of feedback proteins STAT1, STAT2, IRF9, USP18, SOCS1, SOCS3 and IRF2 and corresponding influences on IFNalpha signaling dynamics was incorporated. The model was calibrated by dose response and time course measurements over 32 hours as well as time courses for USP18 inhibition and overexpression experiments. As a special focus, the model is able to describe dose-dependent sensitization and desensitization of IFNalpha signaling in form of double treatment experiments at 0h and 24h.  